Organism: Rattus norvegicus
Source: PhosphoSitePlus kinase-substrate dataset
Notation: residue and position, then seven residues on each side, with modifiable residues in lower case

Substrates (3):
- Exoc8 (exocyst complex component 8): S28 RLYVKQLsQQsDGDR in Vps51 (in vitro); S670 TFIRQNAsFLyDTVL (in vitro); T313 EAEEELAtPEAEEEK (in vitro); S92 HLLTEQKssLESIPL in Vps51 (in vitro); S93 LLTEQKssLESIPLA in Vps51 (in vitro); S31 VKQLsQQsDGDRDLQ in Vps51 (in vitro); S366 EDKPSPPsVKELRAK in Exo84_C (in vitro); S505 QVFDSKEsLSTAAEC in Exo84_C (in vitro); S276 EETKRALsDKRRREQ (in vitro); T152 GEEGKQRtLTTLLEK (in vitro)
- Insr (insulin receptor): S1034 LRELGQGsFGMVYEG in PK_Tyr_Ser-Thr (in vitro, human kinase); S1034 LRELGQGsFGMVYEG in PK_Tyr_Ser-Thr (in vivo)
- Sqstm1 (sequestosome 1): S402 ESLSQMLsMGFSDEG in UBA_5 (in vivo)

Kinase: Tbk1 (TANK-binding kinase 1)
